GTF3C1: pathway-derived functional interactions
Reactome functional interaction network. Organism: Homo sapiens.

- GTF3C1 is acted on by [expression control] NFIC.
- GTF3C1 is functionally linked, without direction, to [same complex, shared input] BDP1, BRF1, CRCP, GTF3A, GTF3C3, GTF3C4, GTF3C5, NR3C1, POLR1C, POLR1D, POLR2E, POLR2F, POLR2H, POLR2K, POLR2L, POLR3A, POLR3B, POLR3C, POLR3D, POLR3E, POLR3F, POLR3G, POLR3GL, POLR3H, POLR3K, TBP.
- GTF3C1 is functionally linked, without direction, to [same complex] GTF3C2, GTF3C6.